Pathway: L-isoleucine biosynthesis
Organism: Corynebacterium jeikeium (strain K411)

Class: Amino-acid biosynthesis

Sub-pathway: L-isoleucine from 2-oxobutanoate
Step 2 of 4: Ketol-acid reductoisomerase (NADP(+)), gene ilvC (jk1298), UniProt Q4JUN9, EC 1.1.1.86
  (2R)-2,3-dihydroxy-3-methylbutanoate + NADP(+) = (2S)-2-acetolactate + NADPH + H(+) [RHEA:22068]
  (2R,3R)-2,3-dihydroxy-3-methylpentanoate + NADP(+) = (S)-2-ethyl-2-hydroxy-3-oxobutanoate + NADPH + H(+) [RHEA:13493]
  Cofactors: Mg(2+)
  Function: Involved in the biosynthesis of branched-chain amino acids (BCAA). Catalyzes an alkyl-migration followed by a ketol-acid reduction of (S)-2-acetolactate (S2AL) to yield (R)-2,3-dihydroxy-isovalerate. In the isomerase reaction, S2AL is rearranged via a Mg-dependent methyl migration to produce 3-hydroxy-3-methyl-2-ketobutyrate (HMKB). In the reductase reaction, this 2-ketoacid undergoes a metal-dependent reduction by NADPH to yield (R)-2,3-dihydroxy-isovalerate.
  Evidence for the pathway: by sequence model
Step 3 of 4: Dihydroxy-acid dehydratase, gene ilvD (jk1303), UniProt Q4JUN3, EC 4.2.1.9
  (2R)-2,3-dihydroxy-3-methylbutanoate => 3-methyl-2-oxobutanoate + H2O [RHEA:24809]
  (2R,3R)-2,3-dihydroxy-3-methylpentanoate => (S)-3-methyl-2-oxopentanoate + H2O [RHEA:27694]
  Cofactors: [2Fe-2S] cluster, Mg(2+)
  Function: Functions in the biosynthesis of branched-chain amino acids. Catalyzes the dehydration of (2R,3R)-2,3-dihydroxy-3-methylpentanoate (2,3-dihydroxy-3-methylvalerate) into 2-oxo-3-methylpentanoate (2-oxo-3-methylvalerate) and of (2R)-2,3-dihydroxy-3-methylbutanoate (2,3-dihydroxyisovalerate) into 2-oxo-3-methylbutanoate (2-oxoisovalerate), the penultimate precursor to L-isoleucine and L-valine, respectively.
  Evidence for the pathway: by sequence model
